Complex: F1F0-ATPase, mitochondrial
Organism: Bos taurus
Source: CORUM 5.0

Subunits:
1. ATP5F1A
2. ATP5F1B
3. ATP5F1C
4. ATP5F1D
5. ATP5F1E
6. ATP5IF1
7. ATP5MC1
8. ATP5ME
9. ATP5PB
10. ATP5PD
11. ATP5PF
12. ATP5PO
13. MT-ATP6
14. MT-ATP8